EC 3.2.1.24: alpha-mannosidase (BRENDA) (part 2 of 7)
Reaction: 2-O-alpha-D-mannopyranosyl-D-mannopyranose + H2O = 2 alpha-D-mannopyranose
KM in Rattus sp.: 0.072 mM for p-nitrophenyl-alpha-D-mannopyranoside (Tris-eluted isoform from cobalt-chelating Sepharose) [Grarg 1994]; 0.63 mM for p-nitrophenyl-alpha-D-mannopyranoside (unbound isoform from cobalt-chelating Sepharose) [Grarg 1994]; 0.065 mM for Man5GlcNAc [Bonay 1991]; 0.11 mM for Man9GlcNAc [Bonay 1991]; 10.7 mM for p-nitrophenyl-alpha-D-mannopyranoside [Tulsiani 1988]; 0.17 mM for p-nitrophenyl-alpha-D-mannopyranoside [Bischoff 1983]; 10 mM for p-nitrophenyl-alpha-D-mannopyranoside [Opheim 1978a, Opheim 1978b]; 30 mM for p-nitrophenyl-alpha-D-mannopyranoside [Tulsiani 1977, Ram 1978]; 0.14 mM for p-nitrophenyl-alpha-D-mannopyranoside [Shoup 1976]
Specific activity in Rattus sp.: 2.42 µmol/min/mg (for Tris-eluted isoform) [Grarg 1994]; 20.52 µmol/min/mg [Tulsiani 1993]; 16.27 µmol/min/mg [Bonay 1991]; 153 µmol/min/mg [Tulsiani 1988]; 3.1 µmol/min/mg [Tulsiani 1977, Ram 1978]; 110.2 µmol/min/mg [Shoup 1976]
Localisation in Rattus sp.: cytosol [Grarg 1994, Shoup 1976]; Golgi lumen (luminal fluid) [Tulsiani 1993]; membrane (from Golgi-enriched membrane fraction) [Moremen 1991, Tulsiani 1982]; membrane [Bischoff 1990]; membrane (from microsomal membranes) [Bonay 1991]; microsome [Tulsiani 1985]; endoplasmic reticulum [Bischoff 1983]; Golgi apparatus (3 isoforms, alpha-mannosidases IA, IB and II) [Tulsiani 1982]; lysosome [Opheim 1978a, Opheim 1978b]; Golgi apparatus [Tulsiani 1977, Ram 1978]
Source tissue in Rattus sp.: liver (2 isoforms, unbound and Tris-eluted fractions from cobalt-chelating Sepharose) [Grarg 1994]; epididymis (cauda epididymis) [Tulsiani 1993]; liver (isolation of the catalytic domain by chymotrypsin digestion) [Moremen 1991]; liver (cDNA library) [Bischoff 1990]; liver [Bonay 1991, Bischoff 1983, Tulsiani 1982, Tulsiani 1977, Shoup 1976, Ram 1978]; epididymis [Tulsiani 1988]; brain [Tulsiani 1985]; liver (lysosomal type) [Opheim 1978a, Opheim 1978b]
Post-translational modification in Rattus sp.: glycoprotein [Moremen 1991, Opheim 1978b, Tulsiani 1977, Shoup 1976, Ram 1978]; glycoprotein (contains mainly N-linked oligosaccharides, small amounts of fucose, galactose, glucose) [Tulsiani 1988]
Subunits in Rattus sp.: monomer (1 * 113000, gel filtration, SDS-PAGE) [Grarg 1994]; tetramer (4 * 115000, SDS-PAGE) [Tulsiani 1993]; dimer (2 * 124000, SDS-PAGE) [Moremen 1991]; dimer (2 * 100000, reducing SDS-PAGE, catalytic subunit) [Moremen 1991]; dimer (2 * 110000, reducing and non-reducing SDS-PAGE) [Bonay 1991]; oligomer (composed of 60 and 31 kDa subunits) [Tulsiani 1988]; tetramer (4 * 75000, denaturating electrophoresis) [Tulsiani 1977]; tetramer (4 * 110000, SDS-PAGE) [Shoup 1976]
Molecular weight in Rattus sp.: 113000 Da (Tris-eluted isoform from cobalt-chelating Sepharose, gel filtration) [Grarg 1994]; 115000 Da (4 * 115000, SDS-PAGE) [Tulsiani 1993]; 460000 Da (gel filtration) [Tulsiani 1993]; 100000 Da (2 * 100000, reducing SDS-PAGE, catalytic subunit) [Moremen 1991]; 124000 Da (2 * 124000, SDS-PAGE) [Moremen 1991]; 185000-200000 Da (chymotrypsin-cleaved catalytic subunit, non-reducing SDS-PAGE, gel filtration) [Moremen 1991]; 285000 Da (gel filtration) [Moremen 1991]; 110000 Da (2 * 110000, reducing and non-reducing SDS-PAGE) [Bonay 1991]; 220000 Da (gel filtration) [Bonay 1991]; 335000 Da (gel filtration) [Opheim 1978a, Opheim 1978b]; 75000 Da (4 * 75000, denaturating electrophoresis) [Tulsiani 1977]; 295000 Da (gel filtration) [Tulsiani 1977, Ram 1978]; 110000 Da (4 * 110000, SDS-PAGE) [Shoup 1976]; 372000-420000 Da (sucrose density gradient centrifugation, gel filtration) [Shoup 1976]
pH optimum in Rattus sp.: 6.4-6.8 (both isoforms, unbound and Tris-eluted fractions from cobalt-chelating Sepharose) [Grarg 1994]; 6.2-6.5 [Tulsiani 1993]; 6.1-6.5 [Bonay 1991]; 4.4-4.6 [Tulsiani 1988]; 6 [Tulsiani 1985]; 5.5 (alpha-mannosidase II with p-nitrophenyl-alpha-D-mannopyranoside as substrate) [Tulsiani 1982]; 5.8 (alpha-mannosidase II with Man8GlcNAc as substrate) [Tulsiani 1982]; 6 (alpha-mannosidases IA and IB with Man8GlcNAc as substrate) [Tulsiani 1982]; 4.6 [Opheim 1978a, Opheim 1978b]; 5.5 [Tulsiani 1977, Ram 1978]; 5.5-5.9 [Shoup 1976]
pH stability in Rattus sp.: 6 (90% activity after 60 min at 37°C) [Tulsiani 1985]; 3.8-5.5 (50% activity at pH 3.8 and pH 5.5) [Opheim 1978b]
Thermal stability in Rattus sp.: 4 °C (60-70% loss of activity within 24 h) [Tulsiani 1993]; 40 °C (increasing activity up to) [Opheim 1978b]
Stability in Rattus sp.: stable in the presence of Co2+ at 37°C [Bonay 1991, Shoup 1976]; extremely labile, stabilized by the presence of 20% glycerol, v/v, 5 mM CoCl2, protease inhibitors [Bischoff 1983]; albumin protects activity [Opheim 1978b]
Storage in Rattus sp.: 0-4°C, pH 6.0, several weeks [Tulsiani 1988]; 4°C, 10 mM sodium acetate, pH 6.0, high protein concentration, 1 month [Opheim 1978a, Opheim 1978b]
Oxidation stability in Rattus sp.: 2-mercaptoethanol required during purification [Opheim 1978b]; dithiothreitol stabilizes [Shoup 1976]
Cloning in Rattus sp.: expression in COS cells [Bischoff 1990]
Purification in Rattus sp.: to homogeneity, chromatography steps, cobalt-chelating Sepharose [Grarg 1994]; to homogeneity, chromatography steps [Tulsiani 1993, Bonay 1991, Tulsiani 1988, Tulsiani 1982, Tulsiani 1977, Ram 1978]; catalytic subunit, to homogeneity [Moremen 1991]; near homogeneitiy [Tulsiani 1985, Shoup 1976]; near homogeneity, doesn't bind to ConA-Sepharose [Bischoff 1983]; partial [Opheim 1978a, Opheim 1978b]
Names used in Rattus sp.: Golgi alpha-mannosidase II [Moremen 1991, Tulsiani 1982]; lysosomal alpha-D-mannosidase [Tulsiani 1988, Opheim 1978a, Opheim 1978b]; ER-alpha-mannosidase [Bischoff 1983]; Golgi mannosidase IA [Tulsiani 1982]; Golgi mannosidase IB [Tulsiani 1982]

Protein in Saccharolobus solfataricus: SSO3006 (Q97UK5) [Cobucci-Ponzano 2010, Nielsen 2012, Koerdt 2012, Hansen 2015]
Natural substrates and products in Saccharolobus solfataricus: the enzyme could be putatively involved in the turnover and/or the maturation of glycoprotein [Cobucci-Ponzano 2010]
Substrates and products in Saccharolobus solfataricus: 4-nitrophenyl alpha-D-mannoside + H2O -> 4-nitrophenol + alpha-D-mannose (no hydrolysis observed on 4-nitrophenyl alpha-D-glucoside, 4-nitrophenyl alpha-D-galactoside, 4-nitrophenyl alpha-D-xyloside, 4-nitrophenyl alpha-L-arabinoside, 4-nitrophenyl alpha-L-rhamnoside, 4-nitrophenyl alpha-L-fucoside, and 4-nitrophenyl beta-L-fucoside) [Cobucci-Ponzano 2010]; alpha-D-Man-(1->2)-alpha-D-Man-(1->3)-[alpha-D-Man-(1->3)-[alpha-D-Man-(1->2)-alpha-D-Man-(1->6)]-alpha-D-Man-(1->6)]-beta-D-Man-(1->4)-beta-D-GlcNAc-(1->4)-D-GlcNAc + H2O -> alpha-D-mannose + ? [Cobucci-Ponzano 2010]; alpha-D-Man-(1->2)-D-Man + H2O -> 2 alpha-D-mannose [Cobucci-Ponzano 2010, Nielsen 2012]; alpha-D-Man-(1->3)-D-Man + H2O -> 2 alpha-D-mannose [Cobucci-Ponzano 2010, Nielsen 2012]; alpha-D-Man-(1->3)-[alpha-D-Man-(1->6)]-beta-D-Man-(1->4)-beta-D-GlcNAc-(1->4)-D-GlcNAc + H2O -> alpha-D-mannose + ? [Cobucci-Ponzano 2010]; alpha-D-Man-(1->6)-D-Man + H2O -> 2 alpha-D-mannose [Cobucci-Ponzano 2010, Nielsen 2012]; RNase-B-Man(n)-glycoform + H2O -> RNase-B-Man(n-1)-glycoform + alpha-D-mannose [Cobucci-Ponzano 2010]; 4-nitrophenyl alpha-D-mannoside + H2O -> 4-nitrophenol + alpha-D-mannose [Nielsen 2012, Hansen 2015]; alpha-D-Man-(1->4)-D-Man + H2O -> 2 alpha-D-mannose [Nielsen 2012]
Metals and ions in Saccharolobus solfataricus: Cd2+ (0.01 and 0.1 mM, activates recombinant enzyme) [Cobucci-Ponzano 2010]; Co2+ (0.01 and 0.1 mM, activates recombinant enzyme) [Cobucci-Ponzano 2010]; Mg2+ (0.1 mM, activates recombinant enzyme) [Cobucci-Ponzano 2010]; Mn2+ (1 mM, activates recombinant enzyme) [Cobucci-Ponzano 2010]; no change in the enzymatic activity is observed with Cu2+ or Ni2+ at 0.001-1 mM [Cobucci-Ponzano 2010]; Zn2+ (the enzyme binds Zn2+ in vivo, it contains 2.9 Zn2+ per trimeric enzyme, corresponding to a single atom per subunit. 0.1 mM Zn2+ showes 2fold activation of recombinant enzyme) [Cobucci-Ponzano 2010]; Cd2+ (with alpha-1,2-, alpha-1,3-, alpha-1,4-, or alpha-1,6-mannobiose as a substrate, Co2+ is the only metal ion promoting hydrolysis of all substrates. Mn2+, Cd2+, and Zn2+ can substitute to a varying extent) [Nielsen 2012]; Co2+ (with alpha-1,2-, alpha-1,3-, alpha-1,4-, or alpha-1,6-mannobiose as a substrate, Co2+ is the only metal ion promoting hydrolysis of all substrates. Mn2+, Cd2+, and Zn2+ can substitute to a varying extent) [Nielsen 2012]; Mn2+ (with alpha-1,2-, alpha-1,3-, alpha-1,4-, or alpha-1,6-mannobiose as a substrate, Co2+ is the only metal ion promoting hydrolysis of all substrates. Mn2+, Cd2+, and Zn2+ can substitute to a varying extent) [Nielsen 2012]; Zn2+ (with alpha-1,2-, alpha-1,3-, alpha-1,4-, or alpha-1,6-mannobiose as a substrate, Co2+ is the only metal ion promoting hydrolysis of all substrates. Mn2+, Cd2+, and Zn2+ can substitute to a varying extent) [Nielsen 2012]; Cd2+ (in the wild-type enzyme Cd2+ stimulates hydrolysis of 4-nitrophenyl alpha-D-mannoside to a 4fold lesser extent than Co2+. The side chains at positions 228 and 533 are involved in binding the activating metal ion as their primary function) [Hansen 2015]; Co2+ (Co2+ is by far the most efficient metal ion in stimulating hydrolysis of 4-nitrophenyl alpha-D-mannoside. The side chains at positions 228 and 533 are involved in binding the activating metal ion as their primary function) [Hansen 2015]; Mn2+ (in the wild-type enzyme Mn2+ stimulates hydrolysis of 4-nitrophenyl alpha-D-mannoside to a 3.2fold lesser extent than Co2+. The side chains at positions 228 and 533 are involved in binding the activating metal ion as their primary function) [Hansen 2015]; Zn2+ (in the wild-type enzyme Zn2+ stimulates hydrolysis of 4-nitrophenyl alpha-D-mannoside to a 3.6fold lesser extent than Co2+. The side chains at positions 228 and 533 are involved in binding the activating metal ion as their primary function) [Hansen 2015]
Inhibitors (-) in Saccharolobus solfataricus: activity is insensitive to 1-deoxymannojirimycin at concentration up to 2 mM. No change in the enzymatic activity is observed with 0.001-1 mM EDTA [Cobucci-Ponzano 2010]; swainsonine [Cobucci-Ponzano 2010]; Cu2+ (inhibits in presence of Co2+) [Nielsen 2012]; Ni2+ (inhibits in presence of Co2+) [Nielsen 2012]; swainsonine (the enzyme substituted with Zn2+ is considerably less sensitive to swainsonine compared with the Co2+-, Cd2+-, and Mn2+-substituted enzyme) [Nielsen 2012]; Zn2+ (mutant enzymes H228Q, H533E, and H533Q, are all inhibited by high Zn2+ concentrations (1 mM)) [Hansen 2015]
IC50 in Saccharolobus solfataricus: 0.2 mM for swainsonine (pH 6.5, 65°C) [Cobucci-Ponzano 2010]
KM in Saccharolobus solfataricus: 0.4 mM for 4-nitrophenyl alpha-D-mannoside (pH 6.5, 65°C, recombinant enzyme) [Cobucci-Ponzano 2010]; 0.45 mM for 4-nitrophenyl alpha-D-mannoside (pH 6.5, 65°C, native enzyme) [Cobucci-Ponzano 2010]; 0.11 mM for 4-nitrophenyl alpha-D-mannoside (pH 5.0, 70°C, enzyme in complex with Co2+) [Nielsen 2012]; 0.39 mM for 4-nitrophenyl alpha-D-mannoside (pH 5.0, 70°C, enzyme in complex with Mn2+) [Nielsen 2012]; 0.65 mM for 4-nitrophenyl alpha-D-mannoside (pH 5.0, 70°C, enzyme in complex with Zn2+) [Nielsen 2012]; 0.85 mM for alpha-D-Man-(1->2)-D-Man (pH 5.0, 70°C, enzyme in complex with Co2+) [Nielsen 2012]; 0.99 mM for 4-nitrophenyl alpha-D-mannoside (pH 5.0, 70°C, enzyme in complex with Cd2+) [Nielsen 2012]; 1 mM for 4-nitrophenyl alpha-D-mannoside (pH 5.0, 70°C, untreated enzyme which with no externally added metal ion in the incubation assay) [Nielsen 2012]; 1.16 mM for alpha-D-Man-(1->3)-D-Man (pH 5.0, 70°C, enzyme in complex with Co2+) [Nielsen 2012]; 2 mM for alpha-D-Man-(1->6)-D-Man (pH 5.0, 70°C, enzyme in complex with Co2+) [Nielsen 2012]; 2 mM for alpha-D-Man-(1->4)-D-Man (pH 5.0, 70°C, enzyme in complex with Mn2+) [Nielsen 2012]; 2.3 mM for alpha-D-Man-(1->2)-D-Man (pH 5.0, 70°C, enzyme in complex with Mn2+) [Nielsen 2012]; 2.5 mM for alpha-D-Man-(1->4)-D-Man (pH 5.0, 70°C, enzyme in complex with Co2+) [Nielsen 2012]; 0.13 mM for 4-nitrophenyl alpha-D-mannoside (pH 5.0, 70°C, 1 mM Co2+, mutant enzyme H533Q) [Hansen 2015]; 0.35 mM for 4-nitrophenyl alpha-D-mannoside (pH 5.0, 70°C, 1 mM Co2+, wild-type enzyme) [Hansen 2015]; 0.47 mM for 4-nitrophenyl alpha-D-mannoside (pH 5.0, 70°C, 1 mM Mn2+, wild-type enzyme) [Hansen 2015]; 0.7 mM for 4-nitrophenyl alpha-D-mannoside (pH 5.0, 70°C, 1 mM Mn2+, mutant enzyme H533Q) [Hansen 2015]; 0.74 mM for 4-nitrophenyl alpha-D-mannoside (pH 5.0, 70°C, 1 mM Zn2+, wild-type enzyme) [Hansen 2015]; 1.1 mM for 4-nitrophenyl alpha-D-mannoside (pH 5.0, 70°C, 0.1 mM Zn2+, mutant enzyme H533Q) [Hansen 2015]; 1.1 mM for 4-nitrophenyl alpha-D-mannoside (pH 5.0, 70°C, 1 mM Cd2+, mutant enzyme H533Q) [Hansen 2015]; 1.1 mM for 4-nitrophenyl alpha-D-mannoside (pH 5.0, 70°C, 1 mM Zn2+, mutant enzyme H228E) [Hansen 2015]; 1.4 mM for 4-nitrophenyl alpha-D-mannoside (pH 5.0, 70°C, 1 mM Co2+, mutant enzyme H228E) [Hansen 2015]; 1.7 mM for 4-nitrophenyl alpha-D-mannoside (pH 5.0, 70°C, 1 mM Co2+, mutant enzyme H228Q) [Hansen 2015]; 1.9 mM for 4-nitrophenyl alpha-D-mannoside (pH 5.0, 70°C, 1 mM Cd2+, wild-type enzyme) [Hansen 2015]
KM in Saccharolobus solfataricus: 1.9 mM for 4-nitrophenyl alpha-D-mannoside (pH 5.0, 70°C, 1 mM Zn2+, mutant enzyme H533Q) [Hansen 2015]; 2.5 mM for 4-nitrophenyl alpha-D-mannoside (pH 5.0, 70°C, 1 mM Zn2+, mutant enzyme H228Q) [Hansen 2015]; 2.7 mM for 4-nitrophenyl alpha-D-mannoside (pH 5.0, 70°C, 1 mM Cd2+, mutant enzyme H228E) [Hansen 2015]; 2.9 mM for 4-nitrophenyl alpha-D-mannoside (pH 5.0, 70°C, 1 mM Co2+, mutant enzyme H533E) [Hansen 2015]
kcat in Saccharolobus solfataricus: 21 s-1 for 4-nitrophenyl alpha-D-mannoside (pH 6.5, 65°C, recombinant enzyme) [Cobucci-Ponzano 2010]; 158 s-1 for 4-nitrophenyl alpha-D-mannoside (pH 6.5, 65°C, native enzyme) [Cobucci-Ponzano 2010]; 1.9 s-1 for alpha-D-Man-(1->4)-D-Man (pH 5.0, 70°C, enzyme in complex with Mn2+) [Nielsen 2012]; 2 s-1 for alpha-D-Man-(1->6)-D-Man (pH 5.0, 70°C, enzyme in complex with Co2+) [Nielsen 2012]; 3.1 s-1 for alpha-D-Man-(1->2)-D-Man (pH 5.0, 70°C, enzyme in complex with Mn2+) [Nielsen 2012]; 4.8 s-1 for 4-nitrophenyl alpha-D-mannoside (pH 5.0, 70°C, enzyme in complex with Mn2+) [Nielsen 2012]; 4.9 s-1 for alpha-D-Man-(1->3)-D-Man (pH 5.0, 70°C, enzyme in complex with Co2+) [Nielsen 2012]; 5.5 s-1 for alpha-D-Man-(1->2)-D-Man (pH 5.0, 70°C, enzyme in complex with Co2+) [Nielsen 2012]; 10.4 s-1 for alpha-D-Man-(1->4)-D-Man (pH 5.0, 70°C, enzyme in complex with Co2+) [Nielsen 2012]; 10.5 s-1 for 4-nitrophenyl alpha-D-mannoside (pH 5.0, 70°C, untreated enzyme which with no externally added metal ion in the incubation assay) [Nielsen 2012]; 12.5 s-1 for 4-nitrophenyl alpha-D-mannoside (pH 5.0, 70°C, enzyme in complex with Co2+) [Nielsen 2012]; 13.6 s-1 for 4-nitrophenyl alpha-D-mannoside (pH 5.0, 70°C, enzyme in complex with Zn2+) [Nielsen 2012]; 16.1 s-1 for 4-nitrophenyl alpha-D-mannoside (pH 5.0, 70°C, enzyme in complex with Cd2+) [Nielsen 2012]; 0.088 s-1 for 4-nitrophenyl alpha-D-mannoside (pH 5.0, 70°C, 1 mM Mn2+, mutant enzyme H533Q) [Hansen 2015]; 0.099 s-1 for 4-nitrophenyl alpha-D-mannoside (pH 5.0, 70°C, 1 mM Co2+, mutant enzyme H533Q) [Hansen 2015]; 0.118 s-1 for 4-nitrophenyl alpha-D-mannoside (pH 5.0, 70°C, 1 mM Zn2+, mutant enzyme H228E) [Hansen 2015]; 0.4 s-1 for 4-nitrophenyl alpha-D-mannoside (pH 5.0, 70°C, 1 mM Cd2+, mutant enzyme H533Q) [Hansen 2015]; 0.6 s-1 for 4-nitrophenyl alpha-D-mannoside (pH 5.0, 70°C, 1 mM Zn2+, mutant enzyme H228Q) [Hansen 2015]; 0.8 s-1 for 4-nitrophenyl alpha-D-mannoside (pH 5.0, 70°C, 1 mM Co2+, mutant enzyme H228E) [Hansen 2015]; 1.18 s-1 for 4-nitrophenyl alpha-D-mannoside (pH 5.0, 70°C, 1 mM Cd2+, mutant enzyme H228E) [Hansen 2015]; 1.42 s-1 for 4-nitrophenyl alpha-D-mannoside (pH 5.0, 70°C, 1 mM Zn2+, mutant enzyme H533Q) [Hansen 2015]; 1.6 s-1 for 4-nitrophenyl alpha-D-mannoside (pH 5.0, 70°C, 0.1 mM Zn2+, mutant enzyme H533Q) [Hansen 2015]; 1.6 s-1 for 4-nitrophenyl alpha-D-mannoside (pH 5.0, 70°C, 1 mM Co2+, mutant enzyme H228Q) [Hansen 2015]; 4.3 s-1 for 4-nitrophenyl alpha-D-mannoside (pH 5.0, 70°C, 1 mM Co2+, mutant enzyme H533E) [Hansen 2015]
kcat in Saccharolobus solfataricus: 4.8 s-1 for 4-nitrophenyl alpha-D-mannoside (pH 5.0, 70°C, 1 mM Mn2+, wild-type enzyme) [Hansen 2015]; 6.6 s-1 for 4-nitrophenyl alpha-D-mannoside (pH 5.0, 70°C, 1 mM Zn2+, wild-type enzyme) [Hansen 2015]; 11.3 s-1 for 4-nitrophenyl alpha-D-mannoside (pH 5.0, 70°C, 1 mM Co2+, wild-type enzyme) [Hansen 2015]; 15.3 s-1 for 4-nitrophenyl alpha-D-mannoside (pH 5.0, 70°C, 1 mM Cd2+, wild-type enzyme) [Hansen 2015]
kcat/KM in Saccharolobus solfataricus: 54 mM-1 s-1 for 4-nitrophenyl alpha-D-mannoside (pH 6.5, 65°C, recombinant enzyme) [Cobucci-Ponzano 2010]; 351 mM-1 s-1 for 4-nitrophenyl alpha-D-mannoside (pH 6.5, 65°C, native enzyme) [Cobucci-Ponzano 2010]; 0.102 mM-1 s-1 for alpha-D-Man-(1->3)-D-Man (pH 5.0, 70°C, enzyme in complex with Zn2+) [Nielsen 2012]; 0.106 mM-1 s-1 for alpha-D-Man-(1->4)-D-Man (pH 5.0, 70°C, enzyme in complex with Zn2+) [Nielsen 2012]; 0.185 mM-1 s-1 for alpha-D-Man-(1->3)-D-Man (pH 5.0, 70°C, enzyme in complex with Mn2+) [Nielsen 2012]; 0.206 mM-1 s-1 for alpha-D-Man-(1->2)-D-Man (pH 5.0, 70°C, enzyme in complex with Zn2+) [Nielsen 2012]; 0.277 mM-1 s-1 for alpha-D-Man-(1->2)-D-Man (pH 5.0, 70°C, enzyme in complex with Cd2+) [Nielsen 2012]; 0.28 mM-1 s-1 for alpha-D-Man-(1->3)-D-Man (pH 5.0, 70°C, enzyme in complex with Cd2+) [Nielsen 2012]; 0.31 mM-1 s-1 for alpha-D-Man-(1->4)-D-Man (pH 5.0, 70°C, enzyme in complex with Cd2+) [Nielsen 2012]; 0.95 mM-1 s-1 for alpha-D-Man-(1->4)-D-Man (pH 5.0, 70°C, enzyme in complex with Mn2+) [Nielsen 2012]; 1 mM-1 s-1 for alpha-D-Man-(1->6)-D-Man (pH 5.0, 70°C, enzyme in complex with Co2+) [Nielsen 2012]; 1.3 mM-1 s-1 for alpha-D-Man-(1->2)-D-Man (pH 5.0, 70°C, enzyme in complex with Mn2+) [Nielsen 2012]; 4.2 mM-1 s-1 for alpha-D-Man-(1->4)-D-Man (pH 5.0, 70°C, enzyme in complex with Co2+) [Nielsen 2012]; 4.2 mM-1 s-1 for alpha-D-Man-(1->3)-D-Man (pH 5.0, 70°C, enzyme in complex with Co2+) [Nielsen 2012]; 6.4 mM-1 s-1 for alpha-D-Man-(1->2)-D-Man (pH 5.0, 70°C, enzyme in complex with Co2+) [Nielsen 2012]; 10.5 mM-1 s-1 for 4-nitrophenyl alpha-D-mannoside (pH 5.0, 70°C, untreated enzyme which with no externally added metal ion in the incubation assay) [Nielsen 2012]; 12 mM-1 s-1 for 4-nitrophenyl alpha-D-mannoside (pH 5.0, 70°C, enzyme in complex with Mn2+) [Nielsen 2012]; 16 mM-1 s-1 for 4-nitrophenyl alpha-D-mannoside (pH 5.0, 70°C, enzyme in complex with Cd2+) [Nielsen 2012]; 21 mM-1 s-1 for 4-nitrophenyl alpha-D-mannoside (pH 5.0, 70°C, enzyme in complex with Zn2+) [Nielsen 2012]; 120 mM-1 s-1 for 4-nitrophenyl alpha-D-mannoside (pH 5.0, 70°C, enzyme in complex with Co2+) [Nielsen 2012]; 0.014 mM-1 s-1 for 4-nitrophenyl alpha-D-mannoside (pH 5.0, 70°C, 1 mM Mn2+, mutant enzyme H533E. KM is too high (above 10 mM for 4-nitrophenyl alpha-D-mannoside or.0.1 mM for Mn2+) to allow for determination of kinetic parameters other than kcat/KM) [Hansen 2015]; 0.019 mM-1 s-1 for 4-nitrophenyl alpha-D-mannoside (pH 5.0, 70°C, 1 mM Mn2+, mutant enzyme H228E. KM is too high (above 10 mM for 4-nitrophenyl alpha-D-mannoside or.0.1 mM for Mn2+) to allow for determination of kinetic parameters other than kcat/KM) [Hansen 2015]
kcat/KM in Saccharolobus solfataricus: 0.038 mM-1 s-1 for 4-nitrophenyl alpha-D-mannoside (pH 5.0, 70°C, 1 mM Mn2+, mutant enzyme H228Q. KM is too high (above 10 mM for 4-nitrophenyl alpha-D-mannoside or.0.1 mM for Mn2+) to allow for determination of kinetic parameters other than kcat/KM) [Hansen 2015]; 0.046 mM-1 s-1 for 4-nitrophenyl alpha-D-mannoside (pH 5.0, 70°C, 1 mM Cd2+, mutant enzyme H533E. KM is too high (above 10 mM for 4-nitrophenyl alpha-D-mannoside or.0.1 mM for Mn2+) to allow for determination of kinetic parameters other than kcat/KM) [Hansen 2015]; 0.0732 mM-1 s-1 for 4-nitrophenyl alpha-D-mannoside (pH 5.0, 70°C, 1 mM Zn2+, mutant enzyme H533E. KM is too high (above 10 mM for 4-nitrophenyl alpha-D-mannoside or.0.1 mM for Mn2+) to allow for determination of kinetic parameters other than kcat/KM) [Hansen 2015]; 0.11 mM-1 s-1 for 4-nitrophenyl alpha-D-mannoside (pH 5.0, 70°C, 1 mM Zn2+, mutant enzyme H228E) [Hansen 2015]; 0.13 mM-1 s-1 for 4-nitrophenyl alpha-D-mannoside (pH 5.0, 70°C, 1 mM Mn2+, mutant enzyme H533Q) [Hansen 2015]; 0.24 mM-1 s-1 for 4-nitrophenyl alpha-D-mannoside (pH 5.0, 70°C, 0.1 mM Zn2+, mutant enzyme H533E. KM is too high (above 10 mM for 4-nitrophenyl alpha-D-mannoside or.0.1 mM for Mn2+) to allow for determination of kinetic parameters other than kcat/KM) [Hansen 2015]; 0.24 mM-1 s-1 for 4-nitrophenyl alpha-D-mannoside (pH 5.0, 70°C, 1 mM Zn2+, mutant enzyme H228Q) [Hansen 2015]; 0.36 mM-1 s-1 for 4-nitrophenyl alpha-D-mannoside (pH 5.0, 70°C, 1 mM Cd2+, mutant enzyme H533Q) [Hansen 2015]; 0.43 mM-1 s-1 for 4-nitrophenyl alpha-D-mannoside (pH 5.0, 70°C, 1 mM Cd2+, mutant enzyme H228E) [Hansen 2015]; 0.53 mM-1 s-1 for 4-nitrophenyl alpha-D-mannoside (pH 5.0, 70°C, 1 mM Cd2+, mutant enzyme H228Q. KM is too high (above 10 mM for 4-nitrophenyl alpha-D-mannoside or.0.1 mM for Mn2+) to allow for determination of kinetic parameters other than kcat/KM) [Hansen 2015]; 0.57 mM-1 s-1 for 4-nitrophenyl alpha-D-mannoside (pH 5.0, 70°C, 1 mM Co2+, mutant enzyme H228E) [Hansen 2015]; 0.75 mM-1 s-1 for 4-nitrophenyl alpha-D-mannoside (pH 5.0, 70°C, 1 mM Zn2+, mutant enzyme H533Q) [Hansen 2015]; 0.76 mM-1 s-1 for 4-nitrophenyl alpha-D-mannoside (pH 5.0, 70°C, 1 mM Co2+, mutant enzyme H533Q) [Hansen 2015]; 0.94 mM-1 s-1 for 4-nitrophenyl alpha-D-mannoside (pH 5.0, 70°C, 1 mM Co2+, mutant enzyme H228Q) [Hansen 2015]; 1.5 mM-1 s-1 for 4-nitrophenyl alpha-D-mannoside (pH 5.0, 70°C, 0.1 mM Zn2+, mutant enzyme H533Q) [Hansen 2015]; 1.5 mM-1 s-1 for 4-nitrophenyl alpha-D-mannoside (pH 5.0, 70°C, 1 mM Co2+, mutant enzyme H533E) [Hansen 2015]
kcat/KM in Saccharolobus solfataricus: 8.1 mM-1 s-1 for 4-nitrophenyl alpha-D-mannoside (pH 5.0, 70°C, 1 mM Cd2+, wild-type enzyme) [Hansen 2015]; 8.9 mM-1 s-1 for 4-nitrophenyl alpha-D-mannoside (pH 5.0, 70°C, 1 mM Zn2+, wild-type enzyme) [Hansen 2015]; 10.2 mM-1 s-1 for 4-nitrophenyl alpha-D-mannoside (pH 5.0, 70°C, 1 mM Mn2+, wild-type enzyme) [Hansen 2015]; 32.3 mM-1 s-1 for 4-nitrophenyl alpha-D-mannoside (pH 5.0, 70°C, 1 mM Co2+, wild-type enzyme) [Hansen 2015]
Specific activity in Saccharolobus solfataricus: 14.4 µmol/min/mg (substrate: 4-nitrophenyl alpha-D-mannoside, pH 6.5, 65°C) [Cobucci-Ponzano 2010]
Function in Saccharolobus solfataricus: physiological function (the enzyme could be putatively involved in the turnover and/or the maturation of glycoprotein) [Cobucci-Ponzano 2010]; physiological function (mutant PBL2025, that misses 50 genes (SSO3004-3050), including genes coding for a multitude of enzymes possibly involved in sugar degradation or metabolism, is complemented with one of the missing proteins, the alpha-mannosidase (SSO3006). The alpha-mannosidase complemented strain resembles the Sulfolobus solfataricus P2 behavior with respect to attachment of cells to glass and growth of cells in static biofilms. During expression of the alpha-mannosidase, glucose and mannose-containing extracellular polymeric substance levels changes in the recombinant strain during surface attachment and biofilm formation. alpha-Mannosidase might be involved in the modulation of the extracellular polymeric substance composition and/or in the de-mannosylation of the glycan tree, which is attached to extracellular glycosylated proteins in Sulfolobus solfataricus) [Koerdt 2012]
Variants in Saccharolobus solfataricus: D338G (inactive mutant enzyme. In presence of the external nucleophil (1 M) sodium formate the activity is partially rescued) [Cobucci-Ponzano 2010]; D534A (mutant enzyme shows no detectable activity (kcat below 0.01 s-1) within the pH range of 3-7 and with Co2+ as the activating divalent metal ion) [Hansen 2015]; D534Q (mutant enzyme shows no detectable activity (kcat below 0.01 s-1) within the pH range of 3-7 and with Co2+ as the activating divalent metal ion) [Hansen 2015]; H228E/H533E (mutant enzyme shows no detectable activity (kcat below 0.01 s-1) within the pH range of 3-7 and with Co2+ as the activating divalent metal ion) [Hansen 2015]; H228Q (the mutant enzyme is inhibited at increasing Zn2+ concentrations. The catalytic rate is reduced for all enzymes compared to that of the wild-type enzyme, although less dramatically with some activating metal ions. The mutant enzyme has a structural integrity in terms of thermostability similar to that of the wild-type enzyme) [Hansen 2015]; H228Q/H533Q (mutant enzyme shows no detectable activity (kcat below 0.01 s-1) within the pH range of 3-7 and with Co2+ as the activating divalent metal ion) [Hansen 2015]; H533E (the mutant enzyme is inhibited at increasing Zn2+ concentrations. The catalytic rate is reduced for all enzymes compared to that of the wild-type enzyme, although less dramatically with some activating metal ions The mutant enzyme has a structural integrity in terms of thermostability similar to that of the wild-type enzyme) [Hansen 2015]; H533Q (the mutant enzyme is inhibited at increasing Zn2+ concentrations. The catalytic rate is reduced for all enzymes compared to that of the wild-type enzyme, although less dramatically with some activating metal ions The mutant enzyme has a structural integrity in terms of thermostability similar to that of the wild-type enzyme) [Hansen 2015]
Subunits in Saccharolobus solfataricus: trimer (3 * 110000, SDS-PAGE) [Cobucci-Ponzano 2010]
Molecular weight in Saccharolobus solfataricus: 110000 Da (3 * 110000, SDS-PAGE) [Cobucci-Ponzano 2010]; 363000 Da (gel filtration) [Cobucci-Ponzano 2010]
pH optimum in Saccharolobus solfataricus: 6.5 (assay at) [Cobucci-Ponzano 2010]; 5 (assay at) [Nielsen 2012]; 5 (wild-type enzyme and mutant enzymes H228E, H228Q, H533E, and H533Q) [Hansen 2015]
pH range in Saccharolobus solfataricus: 4.2-6 (pH 4.2: about 35% of maximal activity, pH 6.0: about 40% of maximal activity, wild-type enzyme) [Hansen 2015]
Temperature optimum in Saccharolobus solfataricus: 65 °C (assay at) [Cobucci-Ponzano 2010]; 85 °C [Cobucci-Ponzano 2010]; 70 °C (assay at) [Nielsen 2012, Hansen 2015]
Temperature range in Saccharolobus solfataricus: 30 °C (inactive below) [Hansen 2015]
pH stability in Saccharolobus solfataricus: 4.5 (instability below pH 4.5) [Hansen 2015]
Thermal stability in Saccharolobus solfataricus: 80 °C (half-life: 1.5 min) [Cobucci-Ponzano 2010]
Cloning in Saccharolobus solfataricus: expressed as a fusion of the glutathione S-transferase of Schistosoma japonicum in Escherichia coli [Cobucci-Ponzano 2010]; overexpression in Sulfolobus solfataricus mutant PBL2025, that misses 50 genes (SSO3004-3050), including genes coding for a multitude of enzymes possibly involved in sugar degradation or metabolism [Koerdt 2012]
Names used in Saccharolobus solfataricus: GH38 alpha-mannosidase [Cobucci-Ponzano 2010]; Ssa-man [Cobucci-Ponzano 2010]; SSO3006 (locus name) [Cobucci-Ponzano 2010, Koerdt 2012, Hansen 2015]; GH38 class II alpha-mannosidase [Nielsen 2012]; ManA [Nielsen 2012, Hansen 2015]; class II alpha-mannosidase [Hansen 2015]

References:
[Grarg 1994] Grarg, T.; Saint-Pol, A.; Haeuw, J.F.; Alonso, C.; Wieruszeski, J.M.; Strecker, G.; Michalski, J.C. Soluble forms of alpha-D-mannosidases from rat liver. Separation and characterization of two enzymic forms with different substrate specificities (1994), Eur. J. Biochem., 223, 99-106.
[Tulsiani 1993] Tulsiani, D.R.P.; Skudlarek, M.D.; Nagdas, S.K.; Orgebin-Crist, M.C. Purification and characterization of rat epididymal-fluid alpha-D-mannosidase: similarities to sperm plasma-membrane alpha-D-mannosidase (1993), Biochem. J., 290, 427-436.
[Moremen 1991] Moremen, K.W.; Touster, O.; Robbins, P.W. Novel purification of the catalytic domain of golgi alpha-mannosidase II. Characterization and comparison with the intact enzyme (1991), J. Biol. Chem., 266, 16876-16885.
[Bischoff 1990] Bischoff, J.; Moremen, K.; Lodish, H.F. Isolation, characterization, and expression of cDNA encoding a rat liver endoplasmatic reticulum alpha-mannosidase (1990), J. Biol. Chem., 265, 17110-17117.
[Bonay 1991] Bonay, P.; Hughes, R.C. Purification and characterization of a novel broad-specificity (alpha1-2, alpha1-3 and alpha1-6) mannosidase from rat liver (1991), Eur. J. Biochem., 197, 229-238.
[Tulsiani 1988] Tulsiani, D.R.P.; Coleman, V.D.; Touster, O. Rat epididymal alpha-D-mannosidase: purification, carbohydrate composition, substrate specificity, and antibody production (1988), Arch. Biochem. Biophys., 267, 60-68.
[Tulsiani 1985] Tulsiani, D.R.P.; Touster, O. Characterization of a novel alpha-D-mannosidase from rat brain microsomes (1985), J. Biol. Chem., 260, 13081-13087.
[Bischoff 1983] Bischoff, J.; Kornfeld, R. Evidence for an alpha-mannosidase in endoplasmatic reticulum of rat liver (1983), J. Biol. Chem., 258, 7907-7910.
[Tulsiani 1982] Tulsiani, D.R.P.; Hubbard, S.C.; Robbins, P.W.; Touster, O. alpha-D-Mannosidases of rat liver Golgi membranes. Mannosidase II is the GlcNAcMAN5-cleaving enzyme in glycoprotein biosynthesis and mannosidases Ia and IB are the enzymes converting Man9 precursors to Man5 intermediates (1982), J. Biol. Chem., 257, 3660-3668.
[Opheim 1978a] Opheim, D.J.; Touster, O. Lysosomal alpha-D-mannosidase of rat liver. Purification and comparison with the golgi and cytosolic alpha-D-mannosidases (1978), J. Biol. Chem., 253, 1017-1023.
[Opheim 1978b] Opheim, D.J.; Touster, O. alpha-D-Mannosidase from rat liver lysosomes (1978), Methods Enzymol., 50, 494-500.
[Tulsiani 1977] Tulsiani, D.R.P.; Opheim, D.J.; Touster, O. Purification and characterization of alpha-D-mannosidase from rat liver golgi membranes (1977), J. Biol. Chem., 252, 3227-3233.
[Shoup 1976] Shoup, V.A.; Touster, O. Purification and characterization of the alpha-D-mannosidase of rat liver cytosol (1976), J. Biol. Chem., 251, 3845-3852.
[Ram 1978] Ram, D.; Tulsiani, P.; Touster, O. alpha-D-Mannosidase from golgi membranes of rat liver (1978), Methods Enzymol., 50, 500-505.
[Cobucci-Ponzano 2010] Cobucci-Ponzano, B.; Conte, F.; Strazzulli, A.; Capasso, C.; Fiume, I.; Pocsfalvi, G.; Rossi, M.; Moracci, M. The molecular characterization of a novel GH38 alpha-mannosidase from the crenarchaeon Sulfolobus solfataricus revealed its ability in de-mannosylating glycoproteins (2010), Biochimie, 92, 1895-1907.
[Nielsen 2012] Nielsen, J.W.; Poulsen, N.R.; Johnsson, A.; Winther, J.R.; Stipp, S.L.; Willemoes, M. Metal-ion dependent catalytic properties of Sulfolobus solfataricus class ii alpha-mannosidase (2012), Biochemistry, 51, 8039-8046.
[Koerdt 2012] Koerdt, A.; Jachlewski, S.; Ghosh, A.; Wingender, J.; Siebers, B.; Albers, S.V. Complementation of Sulfolobus solfataricus PBL2025 with an alpha-mannosidase: effects on surface attachment and biofilm formation (2012), Extremophiles, 16, 115-125.
[Hansen 2015] Hansen, D.K.; Webb, H.; Nielsen, J.W.; Harris, P.; Winther, J.R.; Willemoes, M. Mutational analysis of divalent metal ion binding in the active site of class II alpha-mannosidase from Sulfolobus solfataricus (2015), Biochemistry, 24, 2032-2039.